protocatechuic acid methyl ester
Rattus norvegicus, Comparative Toxicogenomics Database, MeSH C531013

Interactions in context:
- protocatechuic acid methyl ester inhibits the reaction [Sodium Fluoride results in increased expression of ACTA2 mRNA] (PMID 29758312)
- protocatechuic acid methyl ester inhibits the reaction [Sodium Fluoride results in decreased expression of AGER mRNA] (PMID 29758312)
- protocatechuic acid methyl ester inhibits the reaction [Sodium Fluoride results in increased expression of BAX protein] (PMID 29758312)
- protocatechuic acid methyl ester inhibits the reaction [Sodium Fluoride results in decreased expression of BCL2 protein] (PMID 29758312)
- protocatechuic acid methyl ester inhibits the reaction [Sodium Fluoride results in increased expression of CASP3 protein modified form] (PMID 29758312)
- protocatechuic acid methyl ester inhibits the reaction [Sodium Fluoride results in decreased activity of CAT protein] (PMID 29758312)
- protocatechuic acid methyl ester inhibits the reaction [Sodium Fluoride results in increased expression of COL1A1 mRNA] (PMID 29758312)
- protocatechuic acid methyl ester inhibits the reaction [Sodium Fluoride results in decreased expression of HMOX1 mRNA] (PMID 29758312)
- protocatechuic acid methyl ester inhibits the reaction [Sodium Fluoride results in increased expression of HSPD1 protein] (PMID 29758312)
- protocatechuic acid methyl ester inhibits the reaction [Sodium Fluoride results in decreased expression of NFE2L2 mRNA] (PMID 29758312)
- protocatechuic acid methyl ester inhibits the reaction [Sodium Fluoride results in increased expression of NOX4 protein] (PMID 29758312)
- protocatechuic acid methyl ester inhibits the reaction [Sodium Fluoride results in increased expression of PARP1 protein] (PMID 29758312)
- protocatechuic acid methyl ester inhibits the reaction [Sodium Fluoride results in increased expression of PTGS2 mRNA] (PMID 29758312)
- protocatechuic acid methyl ester inhibits the reaction [Sodium Fluoride results in increased expression of RELA mRNA] (PMID 29758312)
- protocatechuic acid methyl ester inhibits the reaction [Sodium Fluoride results in increased expression of TGFB1 mRNA] (PMID 29758312)
- protocatechuic acid methyl ester inhibits the reaction [Sodium Fluoride results in increased expression of VIM mRNA] (PMID 29758312)

Effects on cell and tissue processes:
- protocatechuic acid methyl ester inhibits the reaction [Sodium Fluoride results in increased fluoride transmembrane transport], in Lung (PMID 29758312)
- protocatechuic acid methyl ester inhibits the reaction [[Sodium Fluoride results in increased fluoride transmembrane transport] which results in increased uptake of Fluorides], in Lung (PMID 29758312)
- protocatechuic acid methyl ester inhibits the reaction [Sodium Fluoride results in increased glutathione metabolic process], in Lung (PMID 29758312)
- protocatechuic acid methyl ester inhibits the reaction [[Sodium Fluoride results in increased glutathione metabolic process] which results in decreased abundance of Glutathione], in Lung (PMID 29758312)
- protocatechuic acid methyl ester inhibits the reaction [Sodium Fluoride results in increased L-ascorbic acid metabolic process], in Lung (PMID 29758312)
- protocatechuic acid methyl ester inhibits the reaction [[Sodium Fluoride results in increased L-ascorbic acid metabolic process] which results in decreased abundance of Ascorbic Acid], in Lung (PMID 29758312)
- protocatechuic acid methyl ester inhibits the reaction [Sodium Fluoride results in increased lipid oxidation], in Lung (PMID 29758312)
- protocatechuic acid methyl ester inhibits the reaction [[Sodium Fluoride results in increased lipid oxidation] which results in increased abundance of Lipid Peroxides], in Lung (PMID 29758312)
- protocatechuic acid methyl ester inhibits the reaction [Sodium Fluoride results in increased negative regulation of glutathione peroxidase activity], in Lung (PMID 29758312)
- protocatechuic acid methyl ester inhibits the reaction [Sodium Fluoride results in increased negative regulation of superoxide dismutase activity], in Lung (PMID 29758312)
- protocatechuic acid methyl ester inhibits the reaction [Sodium Fluoride results in increased positive regulation of apoptotic process], in Lung (PMID 29758312)
- protocatechuic acid methyl ester inhibits the reaction [Sodium Fluoride results in increased positive regulation of eosinophil extravasation], in Lung (PMID 29758312)
- protocatechuic acid methyl ester inhibits the reaction [Sodium Fluoride results in increased positive regulation of extracellular matrix constituent secretion], in Lung (PMID 29758312)
- protocatechuic acid methyl ester inhibits the reaction [Sodium Fluoride results in increased positive regulation of lymphocyte chemotaxis], in Lung (PMID 29758312)
- protocatechuic acid methyl ester inhibits the reaction [Sodium Fluoride results in increased positive regulation of macrophage chemotaxis], in Lung (PMID 29758312)
- protocatechuic acid methyl ester inhibits the reaction [Sodium Fluoride results in increased positive regulation of mast cell chemotaxis], in Lung (PMID 29758312)
- protocatechuic acid methyl ester inhibits the reaction [Sodium Fluoride results in increased positive regulation of neutrophil extravasation], in Lung (PMID 29758312)
- protocatechuic acid methyl ester inhibits the reaction [Sodium Fluoride results in increased positive regulation of reactive oxygen species biosynthetic process], in Lung (PMID 29758312)
- protocatechuic acid methyl ester inhibits the reaction [Sodium Fluoride results in increased positive regulation of vascular permeability], in Lung (PMID 29758312)
- protocatechuic acid methyl ester inhibits the reaction [Sodium Fluoride results in increased protein oxidation], in Lung (PMID 29758312)
